Complex: GRASP-GRP1 complex
Species: Homo sapiens
Database: CORUM
Description: The authors propose that GRASP may aid in the localization of GRP1 to discrete signaling networks and facilitate stimulation of ARF-mediated events at the plasma membrane.
Functions: plasma membrane; small GTPase-mediated signal transduction
Purification: coimmunoprecipitation
Reference: PMID 10828067

Subunits (2):
- CYTH3 (cytohesin 3): Cytohesin-3
- TAMALIN (trafficking regulator and scaffold protein tamalin): Protein TAMALIN
